TRIM32 (tripartite motif containing 32)
Signalling relations curated in SPIKE. Organism: Homo sapiens.

Interacts with: ATXN1 (IP) [PMID 16713569]; UBQLN4 (IP) [PMID 16713569]; PDE9A (IP) [PMID 16189514, 16713569]; SFN [PMID 15778465]; UBQLN1 (IP) [PMID 16189514, 16713569]; UBE2V1 (Y2H) [PMID 19549727]; ZMYND10 (Y2H) [PMID 19549727]